Automatic matches of the figure's words to Homo sapiens gene names (unchecked): HMGCS2, UBC, PLTP, CYP7A1, MMP1

Caption: Differential lipid-related DEGs regulate lipid metabolism in the PPAR signaling pathway. The colors of each cell from left to right in the heatmaps represent the gene expression trends among G31, G38, G42, and G46. Gene expression levels are expressed in FPKM values. Fatty acid binding protein (FABP), retinoid x receptor (RXR), peroxisome proliferator-activated receptor (PPAR), 3-hydroxy-3-methylglutaryl-coa synthase 2 (HMGCS2), apolipoprotein (Apo), phospholipid transfer protein (PLTP), malic enzyme 1 (ME1), stearoyl-CoA desaturase (SCD), cytochrome p450 family 27 (CYP27), cytochrome p450 family 7 subfamily a member 1 (CYP7A1), cytochrome p450 family 8 subfamily b member 1 (CYP8B1), acyl-CoA synthetase (ACS), cd36 antigen (FATCD36), enoyl-CoA hydratase (BIEN), sterol carrier protein 2 (SCP-X), acyl-CoA oxidase (ACO), carnitine O-palmitoyltransferase 1 (CPT1), adipocyte (AP2), adiponectin (ADIPO), sorbin and SH3 domain-containing protein 1 (CAP), matrix metalloproteinase-1 (MMP), ubiquitin C (UBC), and phosphoenolpyruvate carboxykinase (PEPCK)
Paper: Lipidomics combined with transcriptomic and mass spectrometry imaging analysis of the Asiatic toad (Bufo gargarizans) during metamorphosis and bufadienolide accumulation. Bo Sun, et al. Chin Med. 2022;17:123. PMC9636624, F4
Pathway figure: Lipidomics combined with transcriptomic and mass spectrometry imaging analysis of the Asiatic toad (Bufo gargarizans) during metamorphosis and bufadienolide accumulation
